Curated chemical-gene interactions, Comparative Toxicogenomics Database
Organism: Rattus norvegicus

The compound binds to protein:
- Afp (PMID 23013281)

The compound results in increased expression of mRNA:
- Hspa5 (PMID 37561086)

The compound results in increased expression of protein:
- Mfn2 (PMID 37561086)

The compound results in decreased activity of protein:
- SLCO1B1 (PMID 32259555)

Interactions in context:
- the compound inhibits the reaction [Carbon Tetrachloride results in decreased activity of CAT protein] (PMID 25450236)
- the compound inhibits the reaction [Carbon Tetrachloride results in decreased expression of CYP2E1 mRNA] (PMID 25450236)
- the compound inhibits the reaction [Carbon Tetrachloride results in decreased expression of CYP2E1 protein] (PMID 25450236)
- the compound inhibits the reaction [Cisplatin results in increased expression of DDIT3 mRNA] (PMID 37561086)
- the compound inhibits the reaction [Cisplatin results in increased expression of ERN1 mRNA] (PMID 37561086)
- the compound inhibits the reaction [Cisplatin results in decreased activity of GSR protein] (PMID 37561086)
- the compound inhibits the reaction [Cisplatin results in increased expression of HAVCR1 protein] (PMID 37561086)
- [the compound co-treated with Cisplatin] results in increased expression of HSP90B1 protein (PMID 37561086)
- [Cisplatin co-treated with the compound] results in increased expression of HSPA5 mRNA (PMID 37561086)
- the compound inhibits the reaction [Carbon Tetrachloride results in increased expression of PTGS2 protein] (PMID 25450236)
- [the compound results in decreased activity of SLCO1B1 protein] which results in decreased uptake of Bosentan (PMID 32259555)
- [the compound results in decreased activity of SLCO1B1 protein] which results in decreased uptake of Methotrexate (PMID 32259555)
- the compound inhibits the reaction [Carbon Tetrachloride results in increased expression of TNF protein] (PMID 25450236)
- the compound inhibits the reaction [Cisplatin results in increased expression of XBP1 mRNA] (PMID 37561086)

Effects on cell and tissue processes:
- the compound inhibits the reaction [[Cisplatin affects creatinine metabolic process] which results in increased abundance of Creatinine], in Plasma (PMID 37561086)
- the compound inhibits the reaction [Cisplatin results in decreased glutathione peroxidase activity], in Kidney (PMID 37561086)
- the compound results in increased glycogen catabolic process, in Hepatocytes (PMID 14577594)
- the compound inhibits the reaction [Carbon Tetrachloride results in increased lipid oxidation], in Liver (PMID 25450236)
- the compound inhibits the reaction [Carbon Tetrachloride results in increased positive regulation of superoxide dismutase activity], in Liver (PMID 25450236)

Compound: isoliquiritigenin (MeSH C040920)
